L-isoleucine biosynthesis in Citrifermentans bemidjiense (strain ATCC BAA-1014 / DSM 16622 / JCM 12645 / Bem) (Geobacter bemidjiensis)

Class: Amino-acid biosynthesis

Sub-pathway: L-isoleucine from 2-oxobutanoate
Step 3 of 4: Dihydroxy-acid dehydratase, gene ilvD (Gbem_2747), UniProt B5EHV2, EC 4.2.1.9
  (2R)-2,3-dihydroxy-3-methylbutanoate => 3-methyl-2-oxobutanoate + H2O [RHEA:24809]
  (2R,3R)-2,3-dihydroxy-3-methylpentanoate => (S)-3-methyl-2-oxopentanoate + H2O [RHEA:27694]
  Cofactors: [2Fe-2S] cluster, Mg(2+)
  Function: Functions in the biosynthesis of branched-chain amino acids. Catalyzes the dehydration of (2R,3R)-2,3-dihydroxy-3-methylpentanoate (2,3-dihydroxy-3-methylvalerate) into 2-oxo-3-methylpentanoate (2-oxo-3-methylvalerate) and of (2R)-2,3-dihydroxy-3-methylbutanoate (2,3-dihydroxyisovalerate) into 2-oxo-3-methylbutanoate (2-oxoisovalerate), the penultimate precursor to L-isoleucine and L-valine, respectively.
  Evidence for the pathway: by sequence model
